Diethylnitrosamine (part 1 of 18)
Rattus norvegicus, Comparative Toxicogenomics Database, MeSH D004052

Diethylnitrosamine results in increased expression of mRNA:
- Abcb1a, Abcc3, Acat2, Acp5, Actg1, Ahnak, Akr1b1, Akr1b7, Akr1b15, Akr7a3, Aldh3a1, Aldoa, Ampd3, Anxa1, Anxa2, Anxa3, Anxa5, Anxa7, Aoc1, Aph1b, Apol9a, App, Aqp1, Aqp7, Arhgap24, Asah1, Asns, Atp1b1, Atp5if1, Atp6v0e2, B3galnt1, B4galt6, Basp1, Bend5, Bex1, Bex3, Bex4, Btg2, C1qc, Ca2, Cavin3, Cbr1, Cbx3, Ccl21, Ccn2, Ccna2, Cd24, Cd276, Cd36, Cd44, Cd74, Cdc20, Cdk1, Cfl1, Chrdl1, Clec4a3, Clic2, Col1a1, Col1a2, Col3a1, Col4a1, Col5a2, Cpa1, Cryab, Cryl1, Ctse, Cxadr, Cyp2c12, Dab2, Dcn, Ddit4, Ddit4l, Defb1, Dmbt1, Dnaaf1, Dpp7, Dpysl2, Ednrb, Egln3, Egr1, Emp1, Enc1, Enpp1, Entpd5, Epcam, Epdr1, Ezr, Fabp4, Fabp5, Fam3c, Fat1, Fcgr2a, Fkbp11, G6pd, Gas6, Gclc, Ggt1, Gja1, Gjb2, Glul, Gpnmb, Gpx2, Gpx3, Gsr, Gss, Gsta5, Gstm5, Heph, RT1-DMa, Hsp90aa1, Hsp90ab1, Ifngr1, Igfbp1, Igfbp3, Igfbp7, Isg20, Itga6, Itm2c, Jpt1, Krt19, Krt8, Lamc1, Ldhb, Lgals2, Lgals3, Lgals3bp, Lgmn, Litaf, Ltbp1, Map2, Mapre1, Me1, Mgp, Mvp, Ncald, Nefm, Nek6, Nid1, Nme1, Nol3, Npdc1, Nqo1, Osbpl1a, P2rx5, P4ha1, Pclaf, Pdgfrb, Pdlim1, Pgd, Phgdh (PMID 19638242)
- Pip4p2, Pir, Pkib, Plp2, Plscr1, Pmm1, Ppp2ca, Prelid2, Prnp, Prss23, Psat1, Pxdn, Ran, Rcan2, Rexo2, Rgs2, Rhob, Rprm, Rrm2, RT1-Ba, RT1-Bb, RT1-CE5, RT1-Da, RT1-Db1, Rtn4, S100a10, S100a11, S100a6, S100a8, S100a9, Scd2, Sdcbp, Sec22b, Serpinb1a, Serpinb6a, Slc16a1, Slc16a6, Slc17a1, Slc17a3, Slc20a1, Slc25a4, Slc40a1, Slc66a3, Sms, Snx10, Soat1, Sparc, Spata6, Spint1, Spp1, Srxn1, Tagln2, Taldo1, Tax1bp3, Tfrc, Tgif1, Thbs1, Tkt, Tmbim1, Tmed3, Tmem184c, Tmsb10, Tnfrsf12a, Tns1, Tpm3, Tpm4, Trib3, Trim35, Trim54, Tspan3, Tspan8, Tspo, Tuba1c, Tubb4b, Tubb5, Tubb6, Txnrd1, Ugdh, Uggt1, Ugt2b7, Vim, Wdr1, Wls, Wwp2, Ybx3, Ywhaq, Zdhhc2, Zdhhc7 (PMID 19638242)
- Akap8, Ankrd17, Arfip1, Atox1, Bmp1, Brinp3, Cask, Ccr4, Cdc5l, Cdh4, Chrna7, Clcn1, Cox7a2, Ctrb1, Ctsl, Ctsr, Cyba, Cyp27a1, Disc1, Dnah10, Elac2, Erc1, Gale, Gapdh, Gast, Git1, Gstk1, Gstt2, Hrh3, Ip6k2, Kcng3, Kif6, Lat, Ldha, Lhfpl4, Lipe, Mmp3, Mta1, Mtus1, Mxi1, Nfya, Obscn, Odc1, Omd, Pcsk2, Pfkfb3, Plpp3, Pold1, Polr1b, Ppargc1b, Prg2, Prok2, Pth2r, Ptma, Rnf38, Rpl13a, Rpl18, Rpl26, Rpl35a, Rpl9, Rplp2, Rps17, Rps21, Rps27l, Rps5, Rpsa, RT1-A1, S100g, Scnn1g, Slco2a1, Strada, Tas2r123, Tmod2, Tnnt1, Tpp2, Yy1, Zfp260, Zfp347, Zfp37, Zfp74, Znf568l-ps1 (PMID 20360939)
- Acbd5, Akap9, Anln, Apln, Btaf1, Ccar1, Cdk5rap2, Cebpz, Cenpc, Dynll1, Ercc6l, Fastkd1, Fen1, Ftsj3, Gtf2h1, Hgh1, Hk3, Hmgb2, Hnrnpa1, Lrrc59, Mcm2, Mcm4, Mcm5, Mrpl12, Mt1a, Mybbp1a, Nob1, Nop14, Nop58, Nsf, Pole3, Prpf40a, Racgap1, Rpl10a, Rpl13, Rpl36, Rps11, Sf3a3, Ska1, Smarca5, Srpk1, Wdr3, Ythdf2, Zrsr2 (PMID 19041683)
- Ccnb1, Ccnb2, Cks2, Fos, Gadd45a, Jun, Nfkb2, Plk1, Top2a (PMID 25242409)
- Ccne1, H3c15, Hist1h2ac, Hist1h2af, Hist1h2ah, Hist1h2ai, Hist1h2an, H2ac21 (PMID 37021545)
- Cers2, Cers4, Il1b, Irs4, Smpd1, Smpd3, Sptlc1, Ugcg (PMID 20387270)
- Akt1, Cyp2e1, Mtor, Nfkb1, Pik3r1 (PMID 30423403)
- Gstp1, Myc, Nr5a2, Nras, Prkca (PMID 17106253)
- A2m, Alb, Htr1b, Htr7 (PMID 29698782)
- Abcb1b, Aldh1a1, Ccng1, Ephx1 (PMID 17602206)
- Afp, Ahr, Cyp1b1, UGT1A (PMID 27565560)
- Angpt1, Angpt2, Tek (PMID 17034775)
- Bcl2, Metap2, Tert (PMID 15682466)
- Arrb2, Bcl2l1 (PMID 21167192)
- Cdkn1a, Sstr3 (PMID 19874807)
- Ces2, Tap1 (PMID 21813463)
- Csnk2b, Ctnnb1 (PMID 21554863)
- Cyp2b1, Cyp2b2 (PMID 21763762)
- Egfr, Xiap (PMID 37858842)
- Flt1, Vegfa (PMID 11981751)
- Gstm3, Ppia (PMID 14965361)
- Hras, Kras (PMID 7910516)
- Mdm2, Tp53 (PMID 14555611)
- Ptgs2, Rela (PMID 19539802)
- Tgfb1, Timp1 (PMID 18665156)
- Uts2, Uts2r (PMID 21056072)
- Birc5 (PMID 20514400)
- Ccl2 (PMID 25051504)
- Ccnd1 (PMID 12175673)
- Cyp1a1 (PMID 21295105)
- Esr2 (PMID 36608567)
- Gstp1 (PMID 12807726)
- Mgmt (PMID 11599795)
- Nat2 (PMID 11323195)
- mt-Nd5 (PMID 2507335)
- Nos2 (PMID 31129132)
- Pcna (PMID 24954034)
- Rad51 (PMID 37258237)
- Raf1 (PMID 2559087)
- Tgfa (PMID 15660382)

Diethylnitrosamine results in decreased expression of mRNA:
- Abcb11, Abcc6, Acbd4, Acox2, Acsl1, Acsl5, Acy3, Adh4, Adh7, Adhfe1, Adra1b, Afm, Ak4, Alad, Amacr, Amy1, Ang, Apoa2, Apoc2, Apom, Aqp9, Asrgl1, Atrn, Avpr1a, Baat, Bdh1, Bri3, C1s, C4bpb, C5, C6, Ca3, Ca5a, Cbs, Cebpa, Cela1, Cfb, Cfh, Cfhr1, Col18a1, Cp, Crym, Cyp1a2, Cyp2a2, Cyp2b15, Cyp2c11, Cyp2c7, Cyp2d5, Cyp2d3, Cyp2d2, Cyp2e1, Cyp3a2, Cyp3a9, Cyp3a18, Cyp3a23-3a1, Cyp4f1, Cyp4f4, Cyp51, Cyp7a1, Dbp, Dhrs7, Dmgdh, Dpyd, Dpys, Ebp, Egf, Ehhadh, Enpp2, F10, Faah, Fabp1, Fads2, Fahd1, Fdft1, Fdps, Fmo1, Fxyd1, G0s2, Gcnt2, Ghr, Glyat, Gnmt, Gphn, Gpld1, Gstm3, Gulo, Gys2, Haao, Hagh, Hal, Hao1, Hao2, Hes6, Hmgcs1, Hnf4a, Hsd17b2, HSD3B, Id4, Idi1, Igf1, Igfals, Il4r, Inhbe, Ivd, Kat2b, Kdr, Khk, Klkb1, Kmo, Kyat3, Lcat, Lin7a, Lipc, Lrp1, Mbl2, Meox2, Mir16-2, Msmo1, Mtarc1, Mx2, Nat8, Nfia, Nfib, Nit2, Noct, Nox4, Nr0b2, Nr1d2, Nrep, Oas1a, Oat, Obp3, Olr59, Oplah, Pcsk9, Pemt, Per2, Plaat3, Plekhb1, Ppp1r3b, Proc, Ptger3, Ptprd, Pxmp2, Rarres2, Rb1, Rcl1, Rdh7, Rgn, Rnase4 (PMID 19638242)
- RT1-S3, Rup2, Sc5d, Sdc2, Sec14l2, Serpina3c, Serpina3m, Serpina7, Sez6, Sgpp1, Sigirr, Slc10a1, Slc19a2, Slc22a8, Slc25a10, Slc27a5, Slc2a5, Slc37a4, Slc6a13, Slco1a1, Slco1a4, Slco1b2, Smoc1, Sorl1, Spink1, Sqle, Stat2, SULT1C1, Sult1c2, Sult1c2a, Sult1e1, Vamp7, Synrg, Tef, Tgfbi, Thrsp, Tm7sf2, Tmt1a, Ttpa, Ube2d2, Ung, Upb1, Usp2, Slc22a30, Xylb, Zfp354a (PMID 19638242)
- A2m, Adgrg2, Adk, Ahcy, Akr1d1, Alb, Apc, Atp1a4, Atp5po, Cacnb1, Capn8, Ca3, Ccl28, Cd80, Coq3, Ctxn1, Cyb5a, Cyb5r4, Cyp2c12, Cyp2c22, Cyp2c55, Cyp2c6, Cyp2d2, Fam3c, Flt1, Herpud1, Hmgcs2, Itih3, Lypla1, Madd, Mapk14, Mcpt1, Mep1a, Mpp4, Nxf1, Phkg2, Plscr1, Polr2h, Prpf19, Rassf9, Rbbp9, S100a9, Scd, Slc17a8, Slc4a2, Slc6a11, Slco6c1, Smad1, Smim38, Tf, Tmprss11d, Uchl3, Vav1 (PMID 20360939)
- Adi1, Agxt, Azgp1, Bbox1, Ces1d, Clec4f, Cpq, Cxcl12, Cyp2j3, F12, Fahd2a, Ftcd, Gpt, Hs6st1, Htra1, Ifi27l2a, Kng2, Mafb, Ndrg2, Pon1, Ptprs, Rcbtb2, Serpina4, St3gal4, Tdo2, Vipr1 (PMID 19041683)
- Acadl, Akr7a3, Apex1, Atp1b3, Cat, Cyp2c13, Cyp2c23, Cyp4a3, Dad1, Hspa5, Mapk6, Pcna, Qdpr (PMID 11323195)
- Chat, Igf1r, Igf2, Igf2r (PMID 19542621)
- Acat2, Ins1, Mag (PMID 20387270)
- Bad, Nos3 (PMID 31129132)
- Bax, Casp3 (PMID 22393308)
- Cadm1 (PMID 17428255)
- Casp9 (PMID 30423403)
- Cdkn2a (PMID 19642983)
- Cyp2c11 (PMID 14965361)
- Dusp3 (PMID 38367245)
- Egfr (PMID 15660382)
- Faslg (PMID 19427195)
- Gjb1 (PMID 2559087)
- Htr2b (PMID 27565560)
- Nr3c1 (PMID 29698782)
- Pparg (PMID 24954034)
- Star (PMID 12112309)
- Tcp1 (PMID 17602206)
- Tp53 (PMID 21167192)
- UGT1A6 (PMID 23494807)

Diethylnitrosamine results in increased expression of protein:
- Anxa1, Anxa5, Ass1, Cox6c, Krt18, Krt19, Phb1, Phb2, Ppp1r9a, Septin9 (PMID 20935162)
- Ccl2, Ccl5, Cxcl10, Il12b, Il1a, Il5, Lep, Vcam1 (PMID 25051504)
- A2m, Cyp1a1, Thra, Thrb, Tshb (PMID 27565560)
- Cald1, Edn1, Itga4, Itga6, Mdk (PMID 36731809)
- Htr7, Il4, Jak2, Prkaca (PMID 29698782)
- Alb, Prkca, Rac1 (PMID 28804948)
- Arrb2, Bcl2l1, Rela (PMID 21167192)
- Casp3, Csnk2b, Wnt3a (PMID 21554863)
- Ccnd1, Ccne1, Pcna (PMID 10906429)
- Ceacam20, Cyb5a, Por (PMID 32302048)
- Il1b, Il6, Tnf (PMID 18785209)
- ABCB1, Afp (PMID 11818250)
- Acta2, Rb1 (PMID 19822196)
- Bax, Bcl2 (PMID 19073162)
- Cdk2, Cdk4 (PMID 11831363)
- Cdkn1a, Myc (PMID 19418558)
- CXCL8, Pecam1 (PMID 19394651)
- Fgf2, Timp1 (PMID 24632418)
- H2ax, Pdgfrb (PMID 26589970)
- Mmp2, Mmp9 (PMID 19539802)
- Smad7, Tgfb1 (PMID 18971187)
- Uts2, Uts2r (PMID 21056072)
- Akr1b15 (PMID 11565795)
- App (PMID 19542621)
- Birc5 (PMID 20514400)
- Cyp2e1 (PMID 30423403)
- Elavl1 (PMID 37021545)
- Esr1 (PMID 36608567)
- Ggt1 (PMID 19126423)
- Gpc3 (PMID 35437842)
- Gpt (PMID 24954034)
- Gstp1 (PMID 15526359)
- Hmgb2 (PMID 19041683)
- Igf2 (PMID 12532445)
- Mdm2 (PMID 14555611)
- Mki67 (PMID 24012840)
- Nfkb1 (PMID 19874807)
- Nos2 (PMID 20501860)
- Pik3r1 (PMID 30779474)
- Ptgs2 (PMID 20405173)
- Tgfa (PMID 18367157)
- Thbs1 (PMID 18407596)
- Tp53 (PMID 11751435)
- Vegfa (PMID 11981751)

Diethylnitrosamine results in decreased expression of protein:
- Bax, Casp3, Casp9, Cycs (PMID 19931519)
- Cyp2c11, Jak1, Nr3c1, Stat3 (PMID 29698782)
- Ahr, Hnf4a, Htr2b (PMID 27565560)
- Ccl5, Cxcl10, Il6 (PMID 25051504)
- Brf1, Slbp (PMID 37021545)
- Cat, Gsr (PMID 32302048)
- Cdkn1a, Cdkn1b (PMID 17582756)
- Gpx1, Sod1 (PMID 20935162)
- Pparg, Tp53 (PMID 24954034)
- Alb (PMID 38369053)
- Atm (PMID 11751435)
- Bad (PMID 31129132)
- Cadm1 (PMID 17428255)
- Cyp2e1 (PMID 35437842)
- Egfr (PMID 15660382)
- Fhit (PMID 12112319)
- Insr (PMID 19542621)
- UGT1A6 (PMID 23494807)

Diethylnitrosamine affects the expression of mRNA:
- Gfap, Igf1, Igf2, Insr, Irs1, Irs2, Irs4 (PMID 20387270)
- Afp (PMID 19822196)
- Epb41l3 (PMID 17428255)

Diethylnitrosamine results in increased phosphorylation of protein:
- Mapk1, Mapk3 (PMID 15660382)
- Akt1 (PMID 30779474)
- Gsk3b (PMID 21554863)
- H2ax (PMID 37527026)
- Jun (PMID 19418558)
- Nos3 (PMID 36731809)
- Prkcz (PMID 21056072)
- Tp53 (PMID 11751435)

Diethylnitrosamine results in increased activity of protein:
- Alpp, Ggt1 (PMID 15563447)
- Got1, Gpt (PMID 17034775)
- Casp3 (PMID 19602430)
- Mmp9 (PMID 19052882)
- Mpo (PMID 30920066)
- Nos2 (PMID 16061884)
- Tert (PMID 15682466)

Diethylnitrosamine results in decreased activity of protein:
- Cat, Gsr (PMID 16144695)
- Cyp11a1, Cyp17a1 (PMID 12112309)
- Atm (PMID 11751435)
- Casp3 (PMID 24954034)

Diethylnitrosamine results in increased expression of:
- Akt1, Ccnd1, Mapk1, Mapk3, Pak1 (PMID 17055752)

Diethylnitrosamine affects the expression of protein:
- Il10, Il13 (PMID 25051504)
- Cdk2 (PMID 26589970)
- Smad4 (PMID 18971187)

Diethylnitrosamine results in increased expression of protein modified form:
- Gsk3b, Pdk1 (PMID 19931519)
- Rela (PMID 21554863)

Diethylnitrosamine results in decreased expression of protein modified form:
- Casp3 (PMID 22393308)
- Pten (PMID 19931519)

Diethylnitrosamine affects the activity of protein:
- Cat, Gsr (PMID 22393308)

Diethylnitrosamine results in increased expression of protein alternative form:
- Afp (PMID 35437842)

Diethylnitrosamine results in increased methylation of 5' UTR:
- Cadm1 (PMID 17428255)

Diethylnitrosamine results in increased methylation of promoter:
- Cdkn2a (PMID 19642983)

Diethylnitrosamine affects the localization of protein modified form:
- Ctnnb1 (PMID 21554863)

Diethylnitrosamine results in increased mutagenesis of:
- Ctnnb1 (PMID 10463579)

Diethylnitrosamine deficiency results in increased mutagenesis of gene:
- Igf2r (PMID 15057872)

Diethylnitrosamine results in increased mutagenesis of gene:
- Igf2r (PMID 15057872)

Diethylnitrosamine results in increased degradation of protein:
- Nfkbia (PMID 20405173)

Diethylnitrosamine results in increased localization of protein:
- Rela (PMID 19539802)

Diethylnitrosamine results in decreased phosphorylation of protein:
- Smad2 (PMID 18971187)

Diethylnitrosamine affects the phosphorylation of protein:
- Smad3 (PMID 19418558)

Interactions in context:
- Acetylcysteine inhibits the reaction [[indole-3-carbinol co-treated with Diethylnitrosamine] results in increased expression of A1BG mRNA] (PMID 22129741)
- [Diethylnitrosamine co-treated with beta-Naphthoflavone] results in decreased expression of A1BG mRNA (PMID 18164116)
- [indole-3-carbinol co-treated with Diethylnitrosamine co-treated with Acetylcysteine] results in decreased expression of A1BG mRNA (PMID 22129741)
- [indole-3-carbinol co-treated with Diethylnitrosamine] results in increased expression of A1BG mRNA (PMID 22129741)
- caffeic acid phenethyl ester inhibits the reaction [Diethylnitrosamine results in decreased expression of A2M mRNA] (PMID 20360939)
- [Diethylnitrosamine co-treated with Phenobarbital] results in increased expression of A2M mRNA (PMID 25374375)
- [Diethylnitrosamine co-treated with Phenobarbital] results in increased expression of A2M protein (PMID 20935162)
- [Diethylnitrosamine co-treated with Phenobarbital] results in increased methylation of A2M promoter (PMID 25374375)
- [Diethylnitrosamine co-treated with Thioacetamide] results in increased expression of A2M mRNA (PMID 28943392)
- [Diethylnitrosamine co-treated with beta-Naphthoflavone] results in increased expression of A3GALT2 mRNA (PMID 18164116)
- [Diethylnitrosamine co-treated with caffeic acid phenethyl ester] results in decreased expression of AANAT mRNA (PMID 20360939)
- [Diethylnitrosamine co-treated with caffeic acid phenethyl ester] results in decreased expression of ABCA5 mRNA (PMID 20360939)
- [Diethylnitrosamine co-treated with Cisplatin] results in increased expression of ABCB1 protein (PMID 11818250)
- [Diethylnitrosamine co-treated with Epirubicin] results in increased expression of ABCB1 protein (PMID 11818250)
- [Diethylnitrosamine co-treated with Clofibric Acid] affects the expression of ABCB11 mRNA (PMID 17602206)
- [Diethylnitrosamine co-treated with Thioacetamide] results in decreased expression of ABCB11 mRNA (PMID 28943392)
- [indole-3-carbinol co-treated with Diethylnitrosamine] results in increased expression of ABCB1A mRNA (PMID 22129741)
- [indole-3-carbinol co-treated with Diethylnitrosamine] results in increased expression of ABCB1B mRNA (PMID 22129741)
- [Diethylnitrosamine co-treated with Clofibric Acid] affects the expression of ABCB4 mRNA (PMID 17602206)
- [Diethylnitrosamine co-treated with kojic acid co-treated with Diethylnitrosamine] results in increased expression of ABCC2 mRNA (PMID 18544905)
- [Diethylnitrosamine co-treated with kojic acid] results in decreased expression of ABCC2 mRNA (PMID 18544905)
- [Orphenadrine co-treated with Diethylnitrosamine] results in increased expression of ABCC2 mRNA (PMID 23665939)
- [Diethylnitrosamine co-treated with caffeic acid phenethyl ester] results in decreased expression of ABCC3 mRNA (PMID 20360939)
- [Diethylnitrosamine co-treated with Piperonyl Butoxide] results in increased expression of ABCC3 mRNA (PMID 18648771)
- [indole-3-carbinol co-treated with Diethylnitrosamine] results in increased expression of ABCC3 mRNA (PMID 22129741)
- [indole-3-carbinol co-treated with Diethylnitrosamine] results in increased expression of ABCC4 mRNA (PMID 22129741)
- [Diethylnitrosamine co-treated with Clofibric Acid] affects the expression of ABCC5 mRNA (PMID 17602206)
- [Diethylnitrosamine co-treated with Clofibric Acid] affects the expression of ABCC6 mRNA (PMID 17602206)
- [Diethylnitrosamine co-treated with kojic acid] results in decreased expression of ABCC6 mRNA (PMID 18544905)
- [Diethylnitrosamine co-treated with Thioacetamide] results in decreased expression of ABCC6 mRNA (PMID 28943392)
- [Diethylnitrosamine co-treated with beta-Naphthoflavone] results in decreased expression of ABCC9 mRNA (PMID 18164116)
- [Diethylnitrosamine co-treated with Clofibric Acid] affects the expression of ABCD1 mRNA (PMID 17602206)
- [indole-3-carbinol co-treated with Diethylnitrosamine] results in increased expression of ABCD2 mRNA (PMID 22129741)
- [Diethylnitrosamine co-treated with Phenobarbital] results in increased expression of ABCE1 mRNA (PMID 25374375)
- [Diethylnitrosamine co-treated with Phenobarbital] results in increased methylation of ABCE1 promoter (PMID 25374375)
- [Diethylnitrosamine co-treated with Clofibric Acid] affects the expression of ABCF2 mRNA (PMID 17602206)
- [Diethylnitrosamine co-treated with beta-Naphthoflavone] results in increased expression of ABCG1 mRNA (PMID 18164116)
- [Diethylnitrosamine co-treated with Clofibric Acid] affects the expression of ABCG1 mRNA (PMID 17602206)
- Acetylcysteine inhibits the reaction [[indole-3-carbinol co-treated with Diethylnitrosamine] results in increased expression of ABCG4 mRNA] (PMID 22129741)
- [indole-3-carbinol co-treated with Diethylnitrosamine co-treated with Acetylcysteine] results in decreased expression of ABCG4 mRNA (PMID 22129741)
- [indole-3-carbinol co-treated with Diethylnitrosamine] results in increased expression of ABCG4 mRNA (PMID 22129741)
- [Diethylnitrosamine co-treated with Clofibric Acid] affects the expression of ABCG5 mRNA (PMID 17602206)
- [indole-3-carbinol co-treated with Diethylnitrosamine] results in increased expression of ABCG5 mRNA (PMID 22129741)
- [indole-3-carbinol co-treated with Diethylnitrosamine] results in increased expression of ABCG8 mRNA (PMID 22129741)
- [indole-3-carbinol co-treated with Diethylnitrosamine] results in increased expression of ABHD8 mRNA (PMID 22129741)
- [indole-3-carbinol co-treated with Diethylnitrosamine] results in increased expression of ABI2 mRNA (PMID 22129741)
- [Diethylnitrosamine co-treated with Thioacetamide] results in increased expression of ABP1 mRNA (PMID 28943392)
- [Diethylnitrosamine co-treated with Thioacetamide] results in increased expression of ACAA1B mRNA (PMID 28943392)
- [Diethylnitrosamine co-treated with 2-Acetylaminofluorene] results in increased expression of ACAA2 mRNA (PMID 14656948)
- [Diethylnitrosamine co-treated with Thioacetamide] results in decreased expression of ACACA mRNA (PMID 28943392)
- [Diethylnitrosamine co-treated with beta-Naphthoflavone] results in increased expression of ACACB mRNA (PMID 18164116)
- [Diethylnitrosamine co-treated with Clofibric Acid] affects the expression of ACADM mRNA (PMID 17602206)
- [Diethylnitrosamine co-treated with caffeic acid phenethyl ester] results in decreased expression of ACAN mRNA (PMID 20360939)
- [Diethylnitrosamine co-treated with beta-Naphthoflavone] results in decreased expression of ACAP2 mRNA (PMID 18164116)
- [Fenofibrate co-treated with Diethylnitrosamine] results in increased expression of ACAT1 mRNA (PMID 18253720)
- [Diethylnitrosamine co-treated with beta-Naphthoflavone] results in increased expression of ACAT2 mRNA (PMID 18164116)
- [Diethylnitrosamine co-treated with beta-Naphthoflavone] results in decreased expression of ACBD3 mRNA (PMID 18164116)
- [Diethylnitrosamine co-treated with beta-Naphthoflavone] results in decreased expression of ACE mRNA (PMID 18164116)
- [indole-3-carbinol co-treated with Diethylnitrosamine] results in increased expression of ACER3 mRNA (PMID 22129741)
- [Clofibric Acid co-treated with Diethylnitrosamine] results in decreased expression of ACMSD mRNA (PMID 15833021)
- [Diethylnitrosamine co-treated with beta-Naphthoflavone] results in decreased expression of ACOT1 mRNA (PMID 18164116)
- [Diethylnitrosamine co-treated with caffeic acid phenethyl ester] results in decreased expression of ACOT2 mRNA (PMID 20360939)
- [Diethylnitrosamine co-treated with Clofibric Acid] affects the expression of ACOT2 mRNA (PMID 17602206)
- [indole-3-carbinol co-treated with Diethylnitrosamine] results in increased expression of ACOT2 mRNA (PMID 22129741)
- [indole-3-carbinol co-treated with Diethylnitrosamine] results in increased expression of ACOT3 mRNA (PMID 22129741)
- [indole-3-carbinol co-treated with Diethylnitrosamine] results in increased expression of ACOT4 mRNA (PMID 22129741)
- [indole-3-carbinol co-treated with Diethylnitrosamine co-treated with Acetylcysteine] results in decreased expression of ACOT5 mRNA (PMID 22129741)
- [Diethylnitrosamine co-treated with Clofibric Acid] affects the expression of ACOT7 mRNA (PMID 17602206)
- [Diethylnitrosamine co-treated with Clofibric Acid] affects the expression of ACOX1 mRNA (PMID 17602206)
- [Diethylnitrosamine co-treated with Dietary Fats] results in increased expression of ACOX1 mRNA (PMID 30298849)
- [Fenofibrate co-treated with Diethylnitrosamine] results in increased expression of ACOX1 mRNA (PMID 18253720, 18775883)
- [Diethylnitrosamine co-treated with Clofibric Acid] affects the expression of ACOX2 mRNA (PMID 17602206)
- [Diethylnitrosamine co-treated with Thioacetamide] results in decreased expression of ACOX2 mRNA (PMID 28943392)
- [Diethylnitrosamine co-treated with Clofibric Acid] affects the expression of ACP3 mRNA (PMID 17602206)
- [indole-3-carbinol co-treated with Diethylnitrosamine co-treated with Acetylcysteine] results in decreased expression of ACP3 mRNA (PMID 22129741)
- [Diethylnitrosamine co-treated with Thioacetamide] results in increased expression of ACP5 mRNA (PMID 28943392)
- [Diethylnitrosamine co-treated with Thioacetamide] results in decreased expression of ACSL1 mRNA (PMID 28943392)
- [Diethylnitrosamine co-treated with beta-Naphthoflavone] results in increased expression of ACSL3 mRNA (PMID 18164116)
- [Diethylnitrosamine co-treated with Thioacetamide] results in decreased expression of ACSL5 mRNA (PMID 28943392)
- [Diethylnitrosamine co-treated with Thioacetamide] results in increased expression of ACSM2 mRNA (PMID 28943392)
- [indole-3-carbinol co-treated with Diethylnitrosamine] results in increased expression of ACSM2 mRNA (PMID 22129741)
- Acetylcysteine inhibits the reaction [[indole-3-carbinol co-treated with Diethylnitrosamine] results in increased expression of ACSM5 mRNA] (PMID 22129741)
- [indole-3-carbinol co-treated with Diethylnitrosamine co-treated with Acetylcysteine] results in decreased expression of ACSM5 mRNA (PMID 22129741)
- [indole-3-carbinol co-treated with Diethylnitrosamine] results in increased expression of ACSM5 mRNA (PMID 22129741)
- [indole-3-carbinol co-treated with Diethylnitrosamine co-treated with Acetylcysteine] results in decreased expression of ACSS1 mRNA (PMID 22129741)
- [Diethylnitrosamine co-treated with Clofibric Acid] affects the expression of ACTR10 mRNA (PMID 17602206)
- [Diethylnitrosamine co-treated with beta-Naphthoflavone] results in increased expression of ACVRL1 mRNA (PMID 18164116)
- [Diethylnitrosamine co-treated with caffeic acid phenethyl ester] results in decreased expression of ADAM7 mRNA (PMID 20360939)
- [indole-3-carbinol co-treated with Diethylnitrosamine] results in increased expression of ADAMTS2 mRNA (PMID 22129741)
- [Diethylnitrosamine co-treated with Clofibric Acid] affects the expression of ADAMTSL4 mRNA (PMID 17602206)
- [Diethylnitrosamine co-treated with caffeic acid phenethyl ester] results in decreased expression of ADCY2 mRNA (PMID 20360939)
- [Diethylnitrosamine co-treated with beta-Naphthoflavone] results in increased expression of ADCY3 mRNA (PMID 18164116)
- [Diethylnitrosamine co-treated with beta-Naphthoflavone] results in decreased expression of ADCY8 mRNA (PMID 18164116)
- [indole-3-carbinol co-treated with Diethylnitrosamine co-treated with Acetylcysteine] results in decreased expression of ADGRB2 mRNA (PMID 22129741)
- [indole-3-carbinol co-treated with Diethylnitrosamine co-treated with Acetylcysteine] results in decreased expression of ADGRB3 mRNA (PMID 22129741)
- [Diethylnitrosamine co-treated with beta-Naphthoflavone] results in increased expression of ADGRG1 mRNA (PMID 18164116)
- [Diethylnitrosamine co-treated with beta-Naphthoflavone] results in increased expression of ADGRG2 mRNA (PMID 18164116)
- [indole-3-carbinol co-treated with Diethylnitrosamine] results in increased expression of ADGRG2 mRNA (PMID 22129741)
- [indole-3-carbinol co-treated with Diethylnitrosamine] results in increased expression of ADGRG6 mRNA (PMID 22129741)
- [Diethylnitrosamine co-treated with Clofibric Acid] affects the expression of ADH1 mRNA (PMID 17602206)
- [Diethylnitrosamine co-treated with Thioacetamide] results in decreased expression of ADHFE1 mRNA (PMID 28943392)
- [Diethylnitrosamine co-treated with Clofibric Acid] affects the expression of ADK mRNA (PMID 17602206)
- [Diethylnitrosamine co-treated with Thioacetamide] results in decreased expression of ADRA1B mRNA (PMID 28943392)
- [Diethylnitrosamine co-treated with caffeic acid phenethyl ester] results in decreased expression of ADRA1D mRNA (PMID 20360939)
- [Diethylnitrosamine co-treated with beta-Naphthoflavone] results in decreased expression of ADRB3 mRNA (PMID 18164116)
- [Diethylnitrosamine co-treated with Clofibric Acid] affects the expression of ADSL mRNA (PMID 17602206)
- [Diethylnitrosamine co-treated with Thioacetamide] results in decreased expression of ADTRP mRNA (PMID 28943392)
- [Diethylnitrosamine co-treated with Thioacetamide] results in decreased expression of AFM mRNA (PMID 28943392)
- 1,2,4-triazole analog inhibits the reaction [[Diethylnitrosamine co-treated with Carbon Tetrachloride] results in increased expression of AFP protein] (PMID 28693887)
- alogliptin inhibits the reaction [[Diethylnitrosamine co-treated with Carbon Tetrachloride] results in increased expression of AFP protein] (PMID 33840231)
- alogliptin promotes the reaction [taxifolin inhibits the reaction [[Diethylnitrosamine co-treated with Carbon Tetrachloride] results in increased expression of AFP protein]] (PMID 33840231)
- brucine inhibits the reaction [Diethylnitrosamine results in increased expression of AFP protein] (PMID 24060683)
- [Carbon Tetrachloride co-treated with Diethylnitrosamine] results in increased expression of AFP protein (PMID 28935427)
- carfilzomib inhibits the reaction [Diethylnitrosamine results in increased expression of AFP protein] (PMID 24632418)
- citral inhibits the reaction [Diethylnitrosamine results in increased expression of AFP protein] (PMID 32302048)
- Dahuang Zhechong pill inhibits the reaction [Diethylnitrosamine results in increased expression of AFP protein] (PMID 36731809)
- [Diethylnitrosamine co-treated with Carbon Tetrachloride] results in increased expression of AFP protein (PMID 28693887, 29923357, 33840231)
- [Diethylnitrosamine co-treated with Phenobarbital] results in increased expression of AFP protein (PMID 28414157)
- formylchromone analog inhibits the reaction [Diethylnitrosamine results in increased expression of AFP protein] (PMID 24954034)
- FR 118487 inhibits the reaction [Diethylnitrosamine results in increased expression of AFP protein] (PMID 19394651)
- Hesperidin inhibits the reaction [[Carbon Tetrachloride co-treated with Diethylnitrosamine] results in increased expression of AFP protein] (PMID 28935427)
- Hesperidin inhibits the reaction [Diethylnitrosamine results in increased expression of AFP protein] (PMID 30779474)
- myrrh resin analog inhibits the reaction [[Diethylnitrosamine co-treated with Phenobarbital] results in increased expression of AFP protein] (PMID 28414157)
- [Phenobarbital co-treated with Diethylnitrosamine] results in increased expression of AFP protein (PMID 35113675)
- piperlongumine inhibits the reaction [[Phenobarbital co-treated with Diethylnitrosamine] results in increased expression of AFP protein] (PMID 35113675)
- Plant Extracts inhibits the reaction [[Diethylnitrosamine co-treated with Carbon Tetrachloride] results in increased expression of AFP protein] (PMID 29923357)
- Plant Extracts inhibits the reaction [[Diethylnitrosamine co-treated with Phenobarbital] results in increased expression of AFP protein] (PMID 28414157)
- Plant Extracts inhibits the reaction [Diethylnitrosamine results in increased expression of AFP protein] (PMID 19446540)
- Rotenone inhibits the reaction [Diethylnitrosamine results in increased expression of AFP protein] (PMID 29458170)
- Silymarin inhibits the reaction [[Diethylnitrosamine co-treated with Carbon Tetrachloride] results in increased expression of AFP protein] (PMID 29923357)
- taxifolin inhibits the reaction [[Diethylnitrosamine co-treated with Carbon Tetrachloride] results in increased expression of AFP protein] (PMID 33840231)
- taxifolin promotes the reaction [alogliptin inhibits the reaction [[Diethylnitrosamine co-treated with Carbon Tetrachloride] results in increased expression of AFP protein]] (PMID 33840231)
- thymoquinone inhibits the reaction [[Diethylnitrosamine co-treated with Carbon Tetrachloride] results in increased expression of AFP protein] (PMID 29923357)
- thymoquinone inhibits the reaction [Diethylnitrosamine results in increased expression of AFP protein] (PMID 24012840, 35437842)
- thymoquinone inhibits the reaction [Diethylnitrosamine results in increased expression of AFP protein alternative form] (PMID 35437842)
- [Diethylnitrosamine co-treated with caffeic acid phenethyl ester] results in decreased expression of AGAP2 mRNA (PMID 20360939)
- [Diethylnitrosamine co-treated with Clofibric Acid] affects the expression of AGT mRNA (PMID 17602206)
- [Diethylnitrosamine co-treated with Thioacetamide] results in decreased expression of AGT mRNA (PMID 28943392)
- [Diethylnitrosamine co-treated with Thioacetamide] results in increased expression of AGTPBP1 mRNA (PMID 28943392)
- [Diethylnitrosamine co-treated with Clofibric Acid] affects the expression of AGTR1A mRNA (PMID 17602206)
- [Diethylnitrosamine co-treated with Clofibric Acid] affects the expression of AGTRAP mRNA (PMID 17602206)
- [Diethylnitrosamine co-treated with beta-Naphthoflavone] results in decreased expression of AGXT mRNA (PMID 18164116)
- [Diethylnitrosamine co-treated with Thioacetamide] results in decreased expression of AGXT mRNA (PMID 28943392)
- AHR protein promotes the reaction [Tetrachlorodibenzodioxin inhibits the reaction [Diethylnitrosamine results in increased phosphorylation of TP53 protein]] (PMID 15459018)
- [Diethylnitrosamine co-treated with Hexachlorobenzene] results in increased expression of AHR protein (PMID 26219504)
